wulingsan
Rattus norvegicus, Comparative Toxicogenomics Database, MeSH C443861

Interactions in context:
- wulingsan inhibits the reaction [Doxorubicin results in increased expression of AGT protein] (PMID 17061561, 18215452)
- wulingsan inhibits the reaction [Doxorubicin results in increased expression of NPHS1 mRNA] (PMID 18215452)
- wulingsan inhibits the reaction [Doxorubicin results in increased expression of NPHS1 protein] (PMID 18215452)
